TEF (Homo sapiens): relations recorded in Comparative Toxicogenomics Database
Pathway Commons computed the links between genes from records about chemicals. Many just mean that two genes share a chemical or a treatment in the cited papers.

TEF has its expression controlled by NOG [PMID 27188386]; PPARA [PMID 19710929]; TGFB1 [PMID 30165855].
TEF is affected by 17beta-estradiol [PMID 30165855]; 2,3,7,8-tetrachlorodibenzodioxine [PMID 19933214, 21215274, 21296121]; 8-Br-cAMP [PMID 22079614]; CGP 52608 [PMID 28238834]; Lactic Acid [PMID 30851411]; N(alpha)-methyl-L-tryptophan [PMID 31054353]; amiodarone [PMID 19774075]; arsenite(3-) [PMID 23974009]; atrazine [PMID 22378314]; benzo[a]pyrene [PMID 22228805, 27901495, 32234424]; butanal [PMID 26079696]; clothianidin [PMID 31626844]; dorsomorphin [PMID 27188386]; doxorubicin [PMID 29803840]; fipronil [PMID 27091632]; methotrexate [PMID 24449571]; methyl methanesulfonate [PMID 23649840]; methylmercury chloride [PMID 28001369]; paracetamol [PMID 22230336]; pentanal [PMID 26079696]; phenylmercury acetate [PMID 26272509, 27188386]; pirinixic acid [PMID 19710929]; silicon dioxide [PMID 25895662]; sunitinib [PMID 31533062]; valproic acid [PMID 15799026, 17963808, 23179753, 24935251, 25979313, 26272509 and 2 more].
TEF is affected by vorinostat [PMID 27188386].
TEF is in a complex with RORA.